Organism: Burkholderia ambifaria (strain ATCC BAA-244 / DSM 16087 / CCUG 44356 / LMG 19182 / AMMD) (Burkholderia cepacia (strain AMMD))

Member: L-rhamnose mutarotase, gene rhaM (Bamb_3401), UniProt Q0BA68, EC 5.1.3.32
  alpha-L-rhamnose = beta-L-rhamnose [RHEA:25584]
  Location: Cytoplasm
  Function: Involved in the anomeric conversion of L-rhamnose.
  Evidence for the pathway: by sequence model

Pathway: L-rhamnose metabolism (carbohydrate metabolism) in Burkholderia ambifaria (strain ATCC BAA-244 / DSM 16087 / CCUG 44356 / LMG 19182 / AMMD) (Burkholderia cepacia (strain AMMD)).
